Possible Homo sapiens genes, matched automatically to the figure's text: ADAM10, PDK1, FOXM1, MAML1, BCR, TLR4, CD40, IRAK1, APC, TRAF6

Caption: Human oncogenic viruses modulate signal transduction pathways that control cell growth, proliferation and survival to optimize cellular conditions for viral replication, virion assembly and autophagic evasion in the absence of growth or survival signals. Dysregulation of these pathways through mutation or viral factors has been implicated in many cancers. Targeting of critical axes in these pathways by human oncogenic viral factors is indicated by yellow boxes. Arrows represent activation, whereas blocking arrows represent inhibition. Dashed arrows indicate activation or promotion with multiple steps not shown. a | Mechanistic target of rapamycin (mTOR) complex 1 (mTORC1) is a master regulator that coordinates biomolecule availability and stress stimuli to yield tuned responses that promote cell growth and inhibit autophagy. Growth factor binding to receptor tyrosine kinases (RTKs) regulates mTORC1 activity through phosphatidylinositol 3-kinase (PI3K) and the serine/threonine kinase AKT. Ligand-bound RTKs autophosphorylate and recruit PI3K to the plasma membrane, where it converts phosphatidylinositol 4,5-bisphosphate (PIP2) to phosphatidylinositol 3,4,5-trisphosphate (PIP3). PIP3 recruits 3-phosphoinositide-dependent protein kinase 1 (PDK1) and AKT. Multiple viruses modulate the activity of the AKT pathway and downstream components, such as eukaryotic translation initiation factor 4E binding protein 1 (4E-BP1) and ribosomal protein S6 kinase β1 (S6K1). b | The mitogen-activated-protein kinase (MAPK) pathway is also activated by ligand-bound RTKs. Autophosphorylated tyrosine residues bind SH2 domains of growth factor receptor-bound protein 2 (GRB2), which localizes the guanine-exchange factor son-of-sevenless (SOS) to the inner membrane. SOS allows for the exchange of GDP for GTP on RAS. Activated GTP-bound RAS initiates a MAPK cascade, which activates transcription factors such as forkhead box protein M1 (FOXM1) and additional effectors such as MK2 kinase (MK2K). Together, they enhance the expression of pro-survival and pro-inflammatory genes through increased transcription and stabilization of mRNAs, respectively. c | A conformational change in Notch when bound to ligands on neighbouring cells enables sequential cleavages by a disintegrin and metalloproteinase domain-containing protein 10 (ADAM10) and γ-secretase. Cleavage releases intracellular domain of Notch (ICN) into the cytoplasm, where it can translocate to the nucleus and coordinate the transcription of proliferation and differentiation-related genes with DNA-bound CSL protein and the co-activator mastermind-like 1 (MAML1). ICN is downregulated by SEL10 polyubiquitylation-mediated proteasomal degradation. d | β-Catenin (βcat) is inactivated in a complex with adenomatous polyposis coli gene product (APC) and axin, which phosphorylates βcat and targets it for proteasomal degradation. Upon WNT glycolipoprotein binding to extracellular domains of prolow-density lipoprotein receptor related protein 1 (LRP1) and frizzled (Frzl), dishevelled (Dsvl) is recruited to the cytoplasmic domain of Frzl. Subsequent phosphorylation of LRP sequesters axin and prevents degradation of βcat. Accumulating βcat translocates to the nucleus, where it co-activates Drosophila T cell factor (dTCF)-mediated transcription of cell growth genes. e | Several immunity-related cell surface receptors, including Toll-like receptor 4 (TLR4) and tumour necrosis factor receptor (TNFR), activate the canonical nuclear factor-κB (NF-κB) pathway when bound to their respective ligands. TLR4 activation leads to phosphorylation and recruitment of interleukin-1 receptor-associated kinase 1 (IRAK1) to the adaptor protein myeloid differentiation primary response protein MYD88. A complex containing the E3-ubiquitin kinase TNF receptor-associated factor 6 (TRAF6) forms, which generates a scaffold for the polyubiquitin-binding NF-κB essential modulator (NEMO) of inhibitors of NF-κB (IκB) kinase (IKK). Orphan nuclear receptor TAK1 (also known as NR2C2) activates IKK, which then phosphorylates the inhibitory subunit (IκB) and targets it for polyubiquitylation and proteasomal degradation. A conformational change between the NF-κB subunits p50 and p65 allows activating phosphorylation and translocation to the nucleus, where it induces expression of inflammatory and pro-survival genes. BCR, B cell receptor; E5, E6, E7, early proteins 5, 6 and 7; EBV, Epstein–Barr virus; ERK1, extracellular-signal-regulated kinase 1; HBsAg, hepatitis B surface antigen; HBV, hepatitis B virus; HBx, HBVX protein; HPV, human papilloma virus; HTLV-1, human T-lymphotropic virus 1; JNK, JUN N-terminal kinase; KSHV, Kaposi sarcoma-associated virus; LANA, latency-associated nuclear antigen; LMP, latent membrane protein; MCPyV, Merkel cell polyomavirus; MEK, MAPK/ERK kinase; MKK, mitogen-activated protein kinase kinase; RAF, RAF proto-oncogene serine/threonine-protein kinase; RANK, receptor activator of NF-κB (also known as TNFRSF11A); RTA, replication and transcription activator; sT, small tumour antigen; Tax, transactivator from X-gene region; TCR, T cell receptor; vFLIP, viral FLICE inhibitory protein; vGPCR, viral G protein-coupled receptor.
Paper: Molecular mechanisms of viral oncogenesis in humans. Nathan A. Krump, et al. Nat Rev Microbiol. 2018 Nov;16(11):684-698. PMC6336458, Fig. 1 |
Pathway figure: Molecular mechanisms of viral oncogenesis in humans
